Protein kinase A (PKA) signaling pathway
Transcriptional landscapes at the intersection of neuronal apoptosis and substance P-induced survival: exploring pathways and drug targets. S Paparone, et al. Cell Death Discov. 2016;2:16050. PMC4979452, F6

Protein kinase A (PKA) signaling pathway. The majority of G-protein coupled receptors (GPCR) are associated with activation of distinctive adenylate cyclases (ACs) to regulate intracellular cAMP levels. When active, AC produces the second messenger cAMP in response to a wide range of signal-transduction pathways. The main target of cAMP is PKA. Some of the major substrates of PKA include GSK3. PKA phosphorylates and inactivates GSK3, preventing neurodegeneration. PKA also phosphorylates the transcription factor CREB, which in turn allows the recruitment of the coactivator CREB-binding protein (CBP). Thus, PKA is important for an increasing number of physiological processes, such as regulation of the cell cycle that involves chromatin condensation and decondensation. Apart from PKA, other direct targets of cAMP include PDE, p70S6K/RPS6KB1 and PLA2. Pathway objects and links are described separately in .

Candidate Homo sapiens genes, from OCR of the figure and alias matching: GNRH2, EDNRA, GHRH, RGS3, RGS4, RASA2, AGTR2, RAP1A, PYGM, DDC, BDKRB2, BDKRB1, MDM2, HTR2A
